L-leucine biosynthesis in Bacillus velezensis (strain DSM 23117 / BGSC 10A6 / LMG 26770 / FZB42) (Bacillus amyloliquefaciens subsp. plantarum)

Class: Amino-acid biosynthesis

Sub-pathway: L-leucine from 3-methyl-2-oxobutanoate
Step 1 of 4: 2-isopropylmalate synthase, gene leuA (RBAM_025340), UniProt A7Z7B8, EC 2.3.3.13
  3-methyl-2-oxobutanoate + acetyl-CoA + H2O = (2S)-2-isopropylmalate + CoA + H(+) [RHEA:21524]
  Cofactors: Mn(2+)
  Location: Cytoplasm
  Evidence for the pathway: by sequence model
Step 2 of 4: 3-isopropylmalate dehydratase large subunit, gene leuC (RBAM_025320), UniProt A7Z7B6, EC 4.2.1.33
  (2R,3S)-3-isopropylmalate = (2S)-2-isopropylmalate [RHEA:32287]
  Cofactors: [4Fe-4S] cluster
  Function: Catalyzes the isomerization between 2-isopropylmalate and 3-isopropylmalate, via the formation of 2-isopropylmaleate.
  Evidence for the pathway: by sequence model
Step 2 of 4: 3-isopropylmalate dehydratase small subunit, gene leuD (RBAM_025310), UniProt A7Z7B5, EC 4.2.1.33
  (2R,3S)-3-isopropylmalate = (2S)-2-isopropylmalate [RHEA:32287]
  Evidence for the pathway: by sequence model
